MNXR195313: sphingosine kinase

Reaction: dioleoyl phosphatidic acid (MNXM1108287) + Sphingosine kinase 1 (MNXM1137601) = Enzyme-ligand complex (MNXM162296)
Not balanced or not checked.
EC numbers: 2.7.1.91 (sphingosine kinase)

The same reaction in each source database:
- SABIO-RK 15956: Dioleoyl phosphatidic acid + Sphingosine kinase 1 = Enzyme-ligand complex
